Enzyme: Transferred to 1.14.15.21
EC 1.14.13.90
Class: Oxidoreductases > Acting on paired donors, with incorporation or reduction of molecular oxygen > With NADH or NADPH as one donor, and incorporation of one atom of oxygen into the other donor

Comment
* Transferred entry: zeaxanthin epoxidase. Now EC 1.14.15.21, zeaxanthin epoxidase

History
* EC 1.14.13.90 created 2005, deleted 2016
